7,8-dihydroneopterin triphosphate biosynthesis in Salmonella typhi

Class: Cofactor biosynthesis

Sub-pathway: 7,8-dihydroneopterin triphosphate from GTP
Step 1 of 1: GTP cyclohydrolase 1, gene folE (STY2427), UniProt P64210, EC 3.5.4.16
  GTP + H2O = 7,8-dihydroneopterin 3'-triphosphate + formate + H(+) [RHEA:17473]
  Regulation: Allosteric enzyme. Activity is modulated by K(+), divalent cations, UTP, and tetrahydrobiopterin. Tetrahydrobiopterin is an inhibitor of this enzyme (By similarity).
  Evidence for the pathway: by sequence model
